MNXR180647: ferrocytochrome b5 recycle, cytosol

Reaction: Ferricytochrome b5 = Ferrocytochrome b5
Not balanced or not checked.
Compounds:
- Ferricytochrome b5 (MNXM726600; seedM:cpd11795)
- Ferrocytochrome b5 (MNXM726619; seedM:cpd11797)

The same reaction in each source database:
- ModelSEED rxn34344 (ferrocytochrome b5 recycle, cytosol; R_CY_focytb5_LPAREN_c_RPAREN_; ferrocytochrome b5 recycle): Ferricytochrome b5 = Ferrocytochrome b5
